ZNF493 (Homo sapiens): relations recorded in Comparative Toxicogenomics Database
This database curates links between chemicals and genes. Its gene-to-gene pairs are inferred by rule, often only because both genes are linked to the same chemical, so the cited papers may not show a direct effect.

ZNF493 has its expression controlled by INS [PMID 28628672]; NOG [PMID 27188386].
ZNF493 is affected by 3-isobutyl-1-methyl-7H-xanthine [PMID 28628672]; Aflatoxin B2 alpha [PMID 30157460]; Lactic Acid [PMID 30851411]; aflatoxin B1 [PMID 30157460]; benzo[a]pyrene [PMID 30157460]; bisphenol A [PMID 28628672]; clorgyline [PMID 19691856]; copper(II) sulfate [PMID 19549813]; dexamethasone [PMID 28628672]; dorsomorphin [PMID 27188386]; doxorubicin [PMID 29803840]; formaldehyde [PMID 20655997, 27905399]; hydralazine [PMID 17183730]; indometacin [PMID 28628672]; mercury dibromide [PMID 26272509, 27188386]; methylmercury chloride [PMID 28001369]; phenylmercury acetate [PMID 26272509, 27188386]; sodium arsenite [PMID 22714537]; sunitinib [PMID 31533062]; trichostatin A [PMID 24935251]; valproic acid [PMID 17183730, 28001369].